Ligand: sdk
Organism: Drosophila melanogaster
Protein name: Protein sidekick

Receptors in cell-cell communication lists:
- sdk (Protein sidekick): listed by FlyPhoneDB2; other; high rank; annotation